Kinetic measurements of one enzymatic reaction
Bos taurus: dopamine beta-monooxygenase (EC 1.14.17.1), DBH (P15101). Source: Aromatic N-hydroxyguanidines as new reduction cosubstrates for dopamine beta-hydroxylase (PMID 15044095).
  - forward direction; tissue adrenal medulla; pH 6, 28 °C; Vmax 2.667e-08 M s^-1, concentration(Tyramine) 0.0004 M, concentration(N-(4-Methoxyphenyl)-N'-hydroxyguanidine) 0.0008 to 0.005 M, Km(N-(4-Methoxyphenyl)-N'-hydroxyguanidine) 0.0028 M
  - forward direction; tissue adrenal medulla; pH 6, 28 °C; concentration(Tyramine) 0.001 M, Vmax 4.167e-08 M s^-1, Km(N-(4-Methoxyphenyl)-N'-hydroxyguanidine) 0.0043 M, concentration(N-(4-Methoxyphenyl)-N'-hydroxyguanidine) 0.0008 to 0.005 M
  - forward direction; tissue adrenal medulla; pH 6, 28 °C; Vmax 7.167e-08 M s^-1, Km(N-(4-Methoxyphenyl)-N'-hydroxyguanidine) 0.0072 M, concentration(Tyramine) 0.005 M, concentration(N-(4-Methoxyphenyl)-N'-hydroxyguanidine) 0.0008 to 0.005 M

Reaction: O2 + Tyramine + N-(4-Methoxyphenyl)-N'-hydroxyguanidine <-> H2O + 1-(4-Hydroxyphenyl)-2-aminoethanol + N-(4-Methoxyphenyl)-N'-nitrosoimine (SABIO-RK)